# pyochelin synthetase (pchF, PA4225)

Organism: Pseudomonas aeruginosa PAO1
General function: transport, pyochelin biosynthetic process, metabolic process, biosynthetic process
Specific function: hydrolase activity, acting on ester bonds, catalytic activity

## Reactions
cysteine-adenylate + PchF NRPS => a PchF NRPS protein loaded with L-cysteine + AMP

## Gene Ontology
Function: hydrolase activity, acting on ester bonds; catalytic activity
Process: transport; pyochelin biosynthetic process; metabolic process; biosynthetic process